# R-spondin 4
KEGG ortholog K23099
Symbol: RSPO4

[Pathways]
Wnt signaling pathway (map04310)

[Diseases]
Anonychia congenita (H00683)
Nonsyndromic congenital nail disorder (H01307)

[Genes in model organisms]
Homo sapiens (human): RSPO4
Mus musculus (house mouse): Rspo4
Rattus norvegicus (rat): Rspo4

[References]
Kim KA et al. R-Spondin proteins: a novel link to beta-catenin activation. Cell Cycle 5:23-6 (2006) PMID:16357527
